Disease: Southeast Asian ovalocytosis
KEGG disease H01720
Category: Hematologic disease

Southeast Asian ovalocytosis (SAO) is a very common condition in the aboriginal peoples from Papua New Guinea, Indonesia, Malaysia, the Philippines, and southern Thailand, in areas where malaria is endemic, with prevalence varying between 5% and 25%. SAO is now known to be caused by a 27 base-pair deletion in SLC4A1, which codes for band 3, a 911 amino acid protein that is both a structural component of the red cell membrane cytoskeleton and the chloride-bicarbonate anion-exchanger in this membrane. SAO is believed to have evolved because these parts of Southeast Asia historically have had a high incidence of Plasmodium falciparum malaria, against which SAO offers clinical protection. Individuals with SAO are characterized as having oval-shaped red blood cells with increased membrane rigidity and decreased anion transport, but no clinical symptoms beyond sporadic associations with anemia in both adults and neonates. The diagnosis is made accidentally as a result of a peripheral blood smear examination, showing the characteristic rounded elliptocytes (ovalocytes).

Genes
* (SAO) SLC4A1 (solute carrier family 4 member 1 (Diego blood group))

Classification
* Human diseases in ICD-11 classification > 03 Diseases of the blood or blood-forming organs > Anaemias or other erythrocyte disorders > Haemolytic anaemias > Congenital haemolytic anaemia > 3A10  Hereditary haemolytic anaemia

Comment
* See also H00361 Malaria.

Cross-references
* ICD-11: 3A10.Y
* MeSH: C566231
* OMIM: 166900

References
* Andolfo I et al. New insights on hereditary erythrocyte membrane defects. Haematologica 101:1284-1294 (2016) doi:10.3324/haematol.2016.142463
* Wrong O et al. Band 3 mutations, distal renal tubular acidosis, and Southeast Asian ovalocytosis. Kidney Int 62:10-9 (2002) doi:10.1046/j.1523-1755.2002.00417.x
* Paquette AM et al. The evolutionary origins of Southeast Asian Ovalocytosis. Infect Genet Evol 34:153-9 (2015) doi:10.1016/j.meegid.2015.06.002
* Jarolim P et al. Deletion in erythrocyte band 3 gene in malaria-resistant Southeast Asian ovalocytosis. Proc Natl Acad Sci U S A 88:11022-6 (1991) PMID:1722314
